SFRP1 (secreted frizzled-related protein 1)
Signalling relations curated in SPIKE. Organism: Homo sapiens.

- Member of: SFRPs (family)
- Upstream: PAX6 activates (+) SFRP1 by transcription regulation [Machon 2010, PMID 20027618]
- Downstream: SFRP1 inhibits (-) WNT canonical pathway. In the lens placode [Machon 2010, PMID 20027618]
- Downstream: SFRP1 inhibits (-) WNT4 by physical interaction [Yoshino 2001, PMID 11287180]
- Downstream: SFRP1 inhibits (-) WNT2 by physical interaction [Bafico 1999, PMID 10347172]
- Downstream: SFRP1 inhibits (-) WNT1 by physical interaction [Bafico 1999, PMID 10347172]
- Downstream: SFRP1 inhibits (-) FZD6 by physical interaction [Bafico 1999, PMID 10347172]
- Interacts with: AATF [PMID 17157788]